Reaction: 1,2-Diacyl-sn-glycerol(14:0/20:5(5Z,8Z,11Z,14Z,17Z)) + Phosphatidylcholine(22:6(4Z,7Z,10Z,13Z,16Z,19Z)/16:1(9Z)) = 1-22:6(4Z,7Z,10Z,13Z,16Z,19Z)-2-lysophosphatidylcholine + Triacylglycerol (14:0/20:5(5Z,8Z,11Z,14Z,17Z)/16:1(9Z))
Not balanced or not checked.
Compounds:
- 1,2-Diacyl-sn-glycerol(14:0/20:5(5Z,8Z,11Z,14Z,17Z)) (MNXM1091508; biggM:12dgr140205n3)
- Phosphatidylcholine(22:6(4Z,7Z,10Z,13Z,16Z,19Z)/16:1(9Z)) (MNXM1093811; biggM:pc226n31619Z)
- 1-22:6(4Z,7Z,10Z,13Z,16Z,19Z)-2-lysophosphatidylcholine (MNXM1091655; biggM:1agpc226)
- Triacylglycerol (14:0/20:5(5Z,8Z,11Z,14Z,17Z)/16:1(9Z)) (MNXM1094164; biggM:tag140205n31619Z)

The same reaction in each source database:
- BiGG: 1-22:6(4Z,7Z,10Z,13Z,16Z,19Z)-2-lysophosphatidylcholine + Triacylglycerol (14:0/20:5(5Z,8Z,11Z,14Z,17Z)/16:1(9Z)) = 1,2-Diacyl-sn-glycerol(14:0/20:5(5Z,8Z,11Z,14Z,17Z)) + Phosphatidylcholine(22:6(4Z,7Z,10Z,13Z,16Z,19Z)/16:1(9Z))

Names: Phospholipid: diacylglycerol acyltransferase (14:0/20:5(5Z,8Z,11Z,14Z,17Z)/16:1(9Z))

Source identifiers: BiGG PLDAGAT_MYRS_EPA_HDE_PC_7_c
MetaNetX MNXR161666
